A human disease entry

Genes
* FLAD1 (flavin adenine dinucleotide synthetase 1)

Pathways
* Riboflavin metabolism (hsa00740)
* Biosynthesis of cofactors (hsa01240)

The disease described above: Lipid storage myopathy due to FLAD1 deficiency
KEGG disease H02527
Category: Inherited metabolic disorder

Lipid storage myopathy due to FLAD1 deficiency (LSMFLAD) was recently reported as a novel riboflavin metabolism disorder resembling multiple acyl-CoA dehydrogenase deficiency (MADD). MADD, also known as glutaric acidemia type II, is a mitochondrial fatty acid oxidation disorder characterized by combined respiratory-chain deficiency and a neuromuscular phenotype.

Classification
* Human diseases in ICD-11 classification > 05 Endocrine, nutritional or metabolic diseases > Metabolic disorders > Inborn errors of metabolism > 5C52  Inborn errors of lipid metabolism

Cross-references
* ICD-11: 5C52.Y
* MeSH: C562935
* OMIM: 255100

References
* Olsen RKJ et al. Riboflavin-Responsive and -Non-responsive Mutations in FAD Synthase Cause Multiple Acyl-CoA Dehydrogenase and Combined Respiratory-Chain Deficiency. Am J Hum Genet 98:1130-1145 (2016) doi:10.1016/j.ajhg.2016.04.006
* Muru K et al. FLAD1-associated multiple acyl-CoA dehydrogenase deficiency identified by newborn screening. Mol Genet Genomic Med 7:e915 (2019) doi:10.1002/mgg3.915
